URA transport in Acinetobacter baumannii AYE
Subsystem of iCN718, a genome-scale metabolic model of Acinetobacter baumannii AYE. It holds 1 reaction and 3 genes.

- H+ [extracellular space] + Uracil [extracellular space] → H+ [cytosol] + Uracil [cytosol]. Uracil transport in via proton symport, encoded by ABAYE_RS00700 or (ABAYE_RS11780 or ABAYE_RS10915).